Pathway figure: Mitochondrial Homeostasis and Nrf2 in Kidney Disease: Timing Is Critical
Paper: Regulation of Mitochondrial Homeostasis and Nrf2 in Kidney Disease: Timing Is Critical. Yuxian Zhuang, et al. Oxid Med Cell Longev. 2022;2022:9275056. PMC9072027, F2

Caption: Three mechanisms are involved in the regulation of mitochondrial homeostasis: redox status, mitochondrial dynamics, and mitophagy and mitochondrial biogenesis. (a) Redox: under stress conditions, mitochondria generate a massive amount of ROS, which are mainly composed of the O2−, H2O2, and •OH species. H2O2 acts as a signaling molecule that inhibits cytoplasmic Keap1, resulting in the transfer of Nrf2 to the nucleus, where it increases the transcription of antioxidant genes, such as those expressing SOD, GPx, and catalase, by binding to ARE in their promoters. (b) Mitochondrial dynamics: damaged mitochondria are split into normal mitochondria and severely damaged mitochondria, via a process mediated by Drp1. Normal mitochondria and other slightly damaged mitochondria fuse to form intact mitochondria, via a process mediated by mitofusins and OPA1, while severely damaged mitochondria undergo mitophagy induced by the aggregation of PINK1 and Parkin in the OMM following a decrease in membrane potential. (c) Mitophagy and mitochondrial biogenesis: under oxidative stress conditions, the injured mitochondria bind to the phagophores indirectly via the PINK1/Parkin pathway or directly via outer membrane protein receptors (BNIP3, BNIP3L/NIX, and FUNDC1), leading to the formation of autophagosomes and autolysosomes, thus leading to their removal by lysosomes. The activation of the PGC-1α/Nrf1/TFAM pathway induces mtDNA transcription and the production of new mitochondria. Nrf2 not only increases mitophagy by promoting the expression of PINK1 but also facilitates mitochondrial biogenesis by promoting the expression of PGC-1α and Nrf1. Therefore, Nrf2 acts as a link between mitophagy and mitochondrial biogenesis.
